MNXR182244: RXN-4465.c.metaexp.16-HYDROXYPALMITATE_CPD-10512

Reaction: 16-hydroxyhexadecanoate (MNXM2459) + O2 (MNXM735438) = 16-oxohexadecanoate (MNXM6648) + H2O2 (MNXM732620)
Mass and charge balanced.
Compounds:
- 16-hydroxyhexadecanoate (MNXM2459; chebi:55329), C16H31O3, charge -1, SMILES O=C([O-])CCCCCCCCCCCCCCCO
- O2 (MNXM735438; chebi:15379), O2, charge 0, SMILES O=O
- 16-oxohexadecanoate (MNXM6648; chebi:144068), C16H29O3, charge -1, SMILES O=CCCCCCCCCCCCCCCC(=O)[O-]
- H2O2 (MNXM732620; chebi:16240), H2O2, charge 0, SMILES [H]OO[H]

The same reaction in each source database:
- ModelSEED rxn37246 (RXN-4465.c.metaexp.16-HYDROXYPALMITATE_CPD-10512): O2 + 16-Hydroxypalmitate = H2O2 + 16-Oxo-palmitate
- ModelSEED rxn37249 (RXN-4465.v.metaexp.16-HYDROXYPALMITATE_CPD-10512): O2 + 16-Hydroxypalmitate = H2O2 + 16-Oxo-palmitate
- ModelSEED rxn37252 (RXN-4465.x.metaexp.16-HYDROXYPALMITATE_CPD-10512): O2 + 16-Hydroxypalmitate = H2O2 + 16-Oxo-palmitate
